Left side:
- (2E)-decenoyl-CoA [trans-dec-2-enoyl-CoA(4−)]: CHEBI:61406; formula C31H48N7O17P3S, charge -4; SMILES CCCCCCC/C=C/C(=O)SCCNC(=O)CCNC(=O)[C@H](O)C(C)(C)COP(=O)([O-])OP(=O)([O-])OC[C@H]1O[C@@H](n2cnc3c(N)ncnc32)[C@H](O)[C@@H]1OP(=O)([O-])[O-]
- NADPH [NADPH(4−)]: CHEBI:57783; formula C21H26N7O17P3, charge -4; SMILES NC(=O)C1=CN([C@@H]2O[C@H](COP(=O)([O-])OP(=O)([O-])OC[C@H]3O[C@@H](n4cnc5c(N)ncnc54)[C@H](OP(=O)([O-])[O-])[C@@H]3O)[C@@H](O)[C@H]2O)C=CC1
- H(+) [hydron]: CHEBI:15378; formula H, charge 1; SMILES [H+]
Right side:
- decanoyl-CoA [decanoyl-CoA(4−)]: CHEBI:61430; formula C31H50N7O17P3S, charge -4; SMILES CCCCCCCCCC(=O)SCCNC(=O)CCNC(=O)[C@H](O)C(C)(C)COP(=O)([O-])OP(=O)([O-])OC[C@H]1O[C@@H](n2cnc3c(N)ncnc32)[C@H](O)[C@@H]1OP(=O)([O-])[O-]
- NADP(+) [NADP(3−)]: CHEBI:58349; formula C21H25N7O17P3, charge -3; SMILES NC(=O)c1ccc[n+]([C@@H]2O[C@H](COP(=O)([O-])OP(=O)([O-])OC[C@H]3O[C@@H](n4cnc5c(N)ncnc54)[C@H](OP(=O)([O-])[O-])[C@@H]3O)[C@@H](O)[C@H]2O)c1
Reaction SMILES (left to right): CCCCCCC/C=C/C(=O)SCCNC(=O)CCNC(=O)[C@H](O)C(C)(C)COP(=O)([O-])OP(=O)([O-])OC[C@H]1O[C@@H](N2C=NC3=C(N)N=CN=C32)[C@H](O)[C@@H]1OP(=O)([O-])[O-].NC(=O)C1=CN([C@@H]2O[C@H](COP(=O)([O-])OP(=O)([O-])OC[C@H]3O[C@@H](N4C=NC5=C4N=CN=C5N)[C@H](OP(=O)([O-])[O-])[C@@H]3O)[C@@H](O)[C@H]2O)C=CC1.[H+]>>CCCCCCCCCC(=O)SCCNC(=O)CCNC(=O)[C@H](O)C(C)(C)COP(=O)([O-])OP(=O)([O-])OC[C@H]1O[C@@H](N2C=NC3=C(N)N=CN=C32)[C@H](O)[C@@H]1OP(=O)([O-])[O-].NC(=O)C1=CC=C[N+]([C@@H]2O[C@H](COP(=O)([O-])OP(=O)([O-])OC[C@H]3O[C@@H](N4C=NC5=C4N=CN=C5N)[C@H](OP(=O)([O-])[O-])[C@@H]3O)[C@@H](O)[C@H]2O)=C1
Status: approved, chemically balanced.

Enzymes curated in Swiss-Prot (5 proteins, 5 organisms):
- Cavia porcellus (Guinea pig): PECR, Peroxisomal trans-2-enoyl-CoA reductase (Q9JIF5; physiological direction left-to-right; experimental; PMID:10811639)
- Homo sapiens (Human): PECR, Peroxisomal trans-2-enoyl-CoA reductase (Q9BY49; physiological direction left-to-right; experimental; PMID:10811639)
- Mus musculus (Mouse): Pecr, Peroxisomal trans-2-enoyl-CoA reductase (Q99MZ7; physiological direction left-to-right; by similarity)
- Pongo abelii (Sumatran orangutan) (Pongo pygmaeus abelii): PECR, Peroxisomal trans-2-enoyl-CoA reductase (Q5RCH8; physiological direction left-to-right; by similarity)
- Rattus norvegicus (Rat): Pecr, Peroxisomal trans-2-enoyl-CoA reductase (Q9WVK3; physiological direction left-to-right; by similarity)

Literature: PMID:18479707, PMID:10811639

These participants make up RHEA:44960: (2E)-decenoyl-CoA + NADPH + H(+) = decanoyl-CoA + NADP(+)
Cross-references: Reactome R-HSA-8952873.2
Specific form of: a medium-chain (2E)-enoyl-CoA + NADPH + H(+) = a medium-chain 2,3-saturated fatty acyl-CoA + NADP(+) (RHEA:87667)
